Organisms with evidence: Methanobacterium ivanovii, Salmonella enterica subsp. enterica serovar Typhimurium, Escherichia coli str. K-12 substr. MG1655, Saccharomyces cerevisiae, Pseudomonas denitrificans (nom. rej.), Priestia megaterium
Source: MetaCyc

Reaction steps:
1. S-adenosyl-L-methionine + uroporphyrinogen-III => H+ + S-adenosyl-L-homocysteine + precorrin-1 (EC 2.1.1.107)
   enzyme: S-adenosyl-L-methionine:uroporphyrinogen-III C-methyltransferase [Methanobacterium ivanovii], encoded by corA (P29564)
   enzyme: uroporphyrinogen-III (C2)-methyltransferase [Salmonella enterica], encoded by cysG (STM3477)
   enzyme: S-adenosyl-L-methionine:uroporphyrinogen-III C-methyltransferase [Escherichia coli], encoded by cysG (b3368); located in cytosol
   enzyme: uroporphyrinogen-III C-methyltransferase [Saccharomyces cerevisiae], encoded by MET1 (YKR069W)
   enzyme: uroporphyrin-III (C2)-methyltransferase [Pseudomonas denitrificans], encoded by cobA (P21631); inhibited by uroporphyrinogen-III (allosteric)
2. S-adenosyl-L-methionine + precorrin-1 => S-adenosyl-L-homocysteine + precorrin-2 (EC 2.1.1.107)
   enzyme: uroporphyrinogen-III (C7)-methyltransferase [Salmonella enterica], encoded by cysG (STM3477)
   enzyme: uroporphyrin-III (C7)-methyltransferase [Pseudomonas denitrificans], encoded by cobA (P21631); inhibited by S-adenosyl-L-homocysteine (allosteric)
   enzyme: S-adenosyl-L-methionine:precorrin-1 C-methyltransferase [Methanobacterium ivanovii], encoded by corA (P29564)
   enzyme: precorrin-1 C-methyltransferase [Saccharomyces cerevisiae], encoded by MET1 (YKR069W)
   enzyme: S-adenosyl-L-methionine:precorrin-1 C-methyltransferase [Escherichia coli], encoded by cysG (b3368); located in cytosol
3. precorrin-2 + NAD+ => 2 H+ + sirohydrochlorin + NADH (EC 1.3.1.76)
   enzyme: precorrin-2 dehydrogenase [Escherichia coli], encoded by cysG (b3368); located in cytosol
   enzyme: precorrin-2 dehydrogenase [Bacillus megaterium], encoded by sirC (P61818)
   enzyme: precorrin-2 dehydrogenase [Salmonella enterica], encoded by cysG (STM3477)
   enzyme: precorrin-2 dehydrogenase [Saccharomyces cerevisiae], encoded by MET8 (YBR213W)
4. sirohydrochlorin + Co2+ => cobalt-sirohydrochlorin + 2 H+ (EC 4.99.1.3)
   enzyme: sirohydrochlorin cobaltochelatase [Bacillus megaterium], encoded by cbiX (O87690)
   enzyme: sirohydrochlorin cobaltochelatase [Salmonella enterica], encoded by cbiK (STM2025)
5. S-adenosyl-L-methionine + cobalt-sirohydrochlorin => H+ + S-adenosyl-L-homocysteine + cobalt-factor III (EC 2.1.1.151)
   enzyme: cobalt-sirohydrochlorin (C20)-methyltransferase [Salmonella enterica], encoded by cbiL (STM2024)
6. cobalt-factor III + a reduced unknown electron carrier => cobalt-precorrin-3 + an oxidized unknown electron carrier
   enzyme: cobalt-precorrin 3 synthase [Bacillus megaterium], encoded by cbiH60 (O87689); cofactors: a [4Fe-4S] iron-sulfur cluster
7. S-adenosyl-L-methionine + cobalt-precorrin-3 => cobalt-precorrin-4 + S-adenosyl-L-homocysteine (EC 2.1.1.131)
   enzyme: cobalt-precorrin 3 methyltransferase [Bacillus megaterium], encoded by cbiH60 (O87689)
   enzyme: cobalt-precorrin-3 (C17)-methyltransferase [Salmonella enterica], encoded by cbiH (STM2027)
8. S-adenosyl-L-methionine + cobalt-precorrin-4 => S-adenosyl-L-homocysteine + cobalt-precorrin-5A + H+ (EC 2.1.1.271)
   enzyme: cobalt precorrin-4 (C11)-methyltransferase [Salmonella enterica], encoded by cbiF (STM2029)
9. cobalt-precorrin-5A + H2O => H+ + cobalt-precorrin-5B + acetaldehyde (EC 3.7.1.12)
   enzyme: cobalt-precorrin 5A hydrolase [Salmonella enterica], encoded by cbiG (STM2028)
10. S-adenosyl-L-methionine + cobalt-precorrin-5B => cobalt-precorrin-6A + S-adenosyl-L-homocysteine (EC 2.1.1.195)
   enzyme: cobalt-precorrin-5B (C1)-methyltransferase [Salmonella enterica], encoded by cbiD (STM2032)
11. cobalt-precorrin-6A + NADH => cobalt-precorrin-6B + NAD+ (EC 1.3.1.106)
   enzyme: cobalt-precorrin-6A reductase [Bacillus megaterium], encoded by cbiJ (O87691)
   enzyme: cobalt-precorrin-6A reductase [Salmonella enterica], encoded by cbiJ (STM2026)
12. S-adenosyl-L-methionine + cobalt-precorrin-6B + H+ => cobalt-precorrin-7 + S-adenosyl-L-homocysteine + CO2 (EC 2.1.1.196)
   enzyme: cobalt-precorrin-6B (C15)-methyltransferase [decarboxylating] [Salmonella enterica], encoded by cbiT (STM2030)
13. S-adenosyl-L-methionine + cobalt-precorrin-7 => cobalt-precorrin-8 + S-adenosyl-L-homocysteine (EC 2.1.1.289)
   enzyme: cobalt-precorrin-7 (C5)-methyltransferase [Salmonella enterica], encoded by cbiE (STM2031)
14. cobalt-precorrin-8 => cobyrinate + H+ (EC 5.4.99.60)
   enzyme: cobalt-precorrin-8 methylmutase [Bacillus megaterium], encoded by cbiC (O87692)
   enzyme: cobalt-precorrin-8 methylmutase [Salmonella enterica], encoded by cbiC (STM2033)
15. cobyrinate + 2 L-glutamine + 2 ATP + 2 H2O => cob(II)yrinate a,c-diamide + 2 L-glutamate + 2 ADP + 2 phosphate + 2 H+ (EC 6.3.5.11)
   enzyme: cobyrinate a,c-diamide synthase [Pseudomonas denitrificans], encoded by cobB (P21632)
   enzyme: cobyrinate A,C-diamide synthase [Salmonella enterica], encoded by cbiA (STM2035)

Genes (20): corA, cysG, MET1, cobA, sirC, MET8, cbiX, cbiK, cbiL, cbiH60, cbiH, cbiF, cbiG, cbiD, cbiJ, cbiT, cbiE, cbiC, cobB, cbiA

The pathway described above is: cob(II)yrinate a,c-diamide biosynthesis I (early cobalt insertion)

Identifier: PWY-7377
Synonyms: cob(II)yrinate a; c-diamide biosynthesis I (early cobalt insertion)
Pathway class: cob(II)yrinate a,c-diamide biosynthesis
Linked pathways: cob(II)yrinate a,c-diamide -> adenosylcobinamide-GDP biosynthesis from cobyrinate a,c-diamide; uroporphyrinogen-III -> tetrapyrrole biosynthesis I (from glutamate)
Expected taxonomic range: Archaea; Bacteria
